Txndc2 (MGI:MGI:2389312)
GO-CAM causal activity model. Organism: Mus musculus.

Annotated activities:
- Txndc2 acts causally upstream of or within cellular response to reactive oxygen species (occurs in sperm) [genetic interaction: PMID 23707457]
- Txndc2 acts causally upstream of or within flagellated sperm motility (occurs in sperm) [genetic interaction: PMID 23707457]
- Txndc2 has protein disulfide isomerase activity [direct assay: PMID 12149401]
Other statements:
- Txndc2 (located in sperm flagellum) [direct assay: PMID 12149401]